SMK1 (SGD:S000006258)
Organism: Saccharomyces cerevisiae S288C
Type: Gene Ontology causal activity model

Annotated activities:
- SMK1 has MAP kinase activity [direct assay: PMID 16116083]
- SMK1 acts causally upstream of or within protein localization to ascospore wall (part of ascospore wall assembly; input GSC2) [mutant phenotype: PMID 38874213]
- SMK1 acts causally upstream of or within ascospore wall assembly [mutant phenotype: PMID 16116083, PMID 7958885]
Other statements:
- SMK1 (located in mitochondrion) [high throughput direct assay: PMID 14576278]